Type: synthetic organic

Targets:
- aurora kinase B [AURKB] (inhibitor, inhibition; pIC50 8.6; human; PMID 23256033)
- protein kinase A [PRKAR1A|PRKAR1B|PRKAR2A|PRKAR2B|PRKACA|PRKACB|PRKACG] (inhibitor, inhibition; pIC50 6.7; human; PMID 23256033)
- serine/threonine kinase 33 [STK33] (inhibitor, inhibition; pIC50 8.1; human; PMID 21742770)

Ligand: compound 1 [PMID: 21742770]